Beta catenin degradation signaling (Mammal) ( Mammalian Wnt signaling pathway Diagram )
Source: INOH, through Pathway Commons. Organism: Homo sapiens.
Genes (8): APC, AXIN1, AXIN2, BTRC, CTNNB1, CUL1, GSK3B, SKP1
These relations were computed from reaction records, so a cited paper may support only one of the underlying steps. Where INOH names a whole class, such as kinases, every member is listed, tested or not.

Relations between its molecules:
Each of BTRC, CUL1, SKP1 changes the state of CTNNB1 [PMID 10072378, 10074433, 10228155, 15473860, 16849322, 18929646 and 1 more].
GSK3B changes the state of CTNNB1 [PMID 8666229, 9065402, 9233789, 9312064, 9482734, 9990852 and 126 more].
GSK3B controls phosphorylation of CTNNB1 [PMID 8666229, 9065402, 9233789, 9312064, 9482734, 9990852 and 117 more].
Found in complexes with one another: APC, AXIN1, CTNNB1, GSK3B [PMID 10906131, 11157977, 11818547, 14681455, 15972957, 16188939 and 5 more].
Found in complexes with one another: APC, AXIN2, CTNNB1, GSK3B [PMID 14681455, 23169527, 25200911].
Found in complexes with one another: BTRC, CUL1, SKP1 [PMID 9736735, 9990852, 10097128, 10230406, 10471509, 10644755 and 100 more].